Reactions and enzymes of one metabolic pathway
1. S-adenosyl-L-methionine + kaempferol = S-adenosyl-L-homocysteine + kaempferide
   enzyme: kaempferol 4'-O-methyltransferase (EC 2.1.1.155); flavonoid 4'-O-methyltransferase (EC 2.1.1.231)
   note: kaempferol 4'-O-methyltransferase; natural substrates
   ids: KEGG R06807; MetaCyc 2.1.1.155-RXN; SABIO-RK 6382; BRENDA BR48506
2. S-adenosyl-L-methionine + kaempferol = S-adenosyl-L-homocysteine + 3-O-methyl-kaempferol
   enzyme:  (EC 2.1.1); quercetin 3-O-methyltransferase (EC 2.1.1.76)
   note: natural substrates
   ids: KEGG R05035; MetaCyc RXN-13935; SABIO-RK 4665; BRENDA BS380271
3. S-adenosyl-L-methionine + 4'-O-methylkaempferol = S-adenosyl-L-homocysteine + 3,4'-O-dimethylkaempferol
   enzyme:  (EC 2.1.1); quercetin 3-O-methyltransferase (EC 2.1.1.76)
   note: natural substrates
   ids: MetaCyc RXN-13937; BRENDA BS421336
4. S-adenosyl-L-methionine + kaempferide = 7,4'-dimethylkaempferol + S-adenosyl-L-homocysteine
   enzyme:  (EC 2.1.1)
   note: natural substrates
   ids: MetaCyc RXN-13936
Gene names in square brackets are Swiss-Prot proteins with that EC number.

Pathway: polymethylated kaempferol biosynthesis (MetaCyc pathway; reactions matched in BKMS-react)